Sphingolipid metabolism: steps and enzymes across species (part 1 of 2)

Class: Lipid metabolism. Curated in 46 organisms.

Members:
- Serine palmitoyltransferase 1 (EC 2.3.1.50), 11 proteins: L-serine + hexadecanoyl-CoA + H(+) = 3-oxosphinganine + CO2 + CoA; octadecanoyl-CoA + L-serine + H(+) = 3-oxoeicosasphinganine + CO2 + CoA; tetradecanoyl-CoA + L-serine + H(+) = 3-oxohexadecasphinganine + CO2 + CoA; dodecanoyl-CoA + L-serine + H(+) = 3-oxotetradecasphinganine + CO2 + CoA
- Ceramide glucosyltransferase (EC 2.4.1.80), 10 proteins: an N-acylsphing-4-enine + UDP-alpha-D-glucose = a beta-D-glucosyl-(1<->1')-N-acylsphing-4-enine + UDP + H(+)
- 3-ketodihydrosphingosine reductase TSC10 (EC 1.1.1.102), 9 proteins: sphinganine + NADP(+) = 3-oxosphinganine + NADPH + H(+)
- Serine palmitoyltransferase 2 (EC 2.3.1.50), 9 proteins: L-serine + hexadecanoyl-CoA + H(+) = 3-oxosphinganine + CO2 + CoA
- Serine palmitoyltransferase small subunit A, 7 proteins
- Serine palmitoyltransferase (EC 2.3.1.50), 7 proteins: L-serine + hexadecanoyl-CoA + H(+) = 3-oxosphinganine + CO2 + CoA
- Serine palmitoyltransferase small subunit B, 6 proteins
- Alpha-N-acetylneuraminide alpha-2,8-sialyltransferase (EC 2.4.3.8), 6 proteins: an N-acetyl-alpha-neuraminyl-(2->3)-beta-D-galactosyl derivative + CMP-N-acetyl-beta-neuraminate = an N-acetyl-alpha-neuraminyl-(2->8)-N-acetyl-alpha-neuraminyl-(2->3)-beta-D-galactosyl derivative + CMP + H(+); a ganglioside GM3 (d18:1(4E)) + CMP-N-acetyl-beta-neuraminate = a ganglioside GD3 (d18:1(4E)) + CMP + H(+); a ganglioside GD3 (d18:1(4E)) + CMP-N-acetyl-beta-neuraminate = a ganglioside GT3 (d18:1(4E)) + CMP + H(+); a ganglioside GD1a (d18:1(4E)) + CMP-N-acetyl-beta-neuraminate = a ganglioside GT1a (d18:1(4E)) + CMP + H(+); a ganglioside GT1b (d18:1(4E)) + CMP-N-acetyl-beta-neuraminate = a ganglioside GQ1b (d18:1(4E)) + CMP + H(+); a ganglioside GM1b (d18:1(4E)) + CMP-N-acetyl-beta-neuraminate = a ganglioside GD1c (d18:1(4E)) + CMP + H(+); a ganglioside GD3 + CMP-N-acetyl-beta-neuraminate = a ganglioside GT3 + CMP + H(+); [alpha-N-acetylneuraminyl-(2->8)](n)-alpha-N-acetylneuraminyl-(2->8)-alpha-N-acetylneuraminyl-(2->3)-beta-D-galactosyl-(1->4)-beta-D-glucosyl-(1<->1)-ceramide + CMP-N-acetyl-beta-neuraminate = [alpha-N-acetylneuraminyl-(2->8)](n+1)-alpha-N-acetylneuraminyl-(2->8)-alpha-N-acetylneuraminyl-(2->3)-beta-D-galactosyl-(1->4)-beta-D-glucosyl-(1<->1)-ceramide + CMP + H(+)
- Delta 8-(E)-sphingolipid desaturase (EC 1.14.19.18), 6 proteins: an N-acylsphing-4-enine + 2 Fe(II)-[cytochrome b5] + O2 + 2 H(+) = a (4E,8E)-4-sphinga-4,8-dienine ceramide + 2 Fe(III)-[cytochrome b5] + 2 H2O
- Acid ceramidase (EC 3.5.1.23, 3.5.1.-), 6 proteins: an N-acylsphing-4-enine + H2O = sphing-4-enine + a fatty acid; N-dodecanoylsphing-4-enine + H2O = dodecanoate + sphing-4-enine; N-tetradecanoylsphing-4-enine + H2O = sphing-4-enine + tetradecanoate; N-hexadecanoylsphing-4-enine + H2O = sphing-4-enine + hexadecanoate; N-octadecanoylsphing-4-enine + H2O = sphing-4-enine + octadecanoate; N-dodecanoyl-(4R)-hydroxysphinganine + H2O = (4R)-hydroxysphinganine + dodecanoate; N-(dodecanoyl)-sphinganine + H2O = dodecanoate + sphinganine; N-(acetyl)-sphing-4-enine + H2O = sphing-4-enine + acetate; N-(hexanoyl)sphing-4-enine + H2O = hexanoate + sphing-4-enine; N-octanoylsphing-4-enine + H2O = octanoate + sphing-4-enine; N-(9Z-octadecenoyl)-sphing-4-enine + H2O = sphing-4-enine + (9Z)-octadecenoate; N-dodecanoylethanolamine + H2O = dodecanoate + ethanolamine
- 3-ketodihydrosphingosine reductase (EC 1.1.1.102), 5 proteins: sphinganine + NADP(+) = 3-oxosphinganine + NADPH + H(+)
- Sphingosine-1-phosphate lyase (EC 4.1.2.27), 5 proteins: sphinganine 1-phosphate = hexadecanal + phosphoethanolamine
- Fatty acid desaturase 3 (EC 1.14.19.-), 4 proteins: an N-acylsphing-4-enine + 2 Fe(II)-[cytochrome b5] + O2 + 2 H(+) = an N-acyl-sphinga-4E,14Z-dienine + 2 Fe(III)-[cytochrome b5] + 2 H2O; N-(hexanoyl)sphing-4-enine + 2 Fe(II)-[cytochrome b5] + O2 + 2 H(+) = N-hexanoyl-sphinga-4E,14Z-dienine + 2 Fe(III)-[cytochrome b5] + 2 H2O; sphing-4-enine + 2 Fe(II)-[cytochrome b5] + O2 + 2 H(+) = sphinga-4E,14Z-dienine + 2 Fe(III)-[cytochrome b5] + 2 H2O; (11E)-octadecenoyl-CoA + 2 Fe(II)-[cytochrome b5] + O2 + 2 H(+) = (11E,13Z)-octadecadienoyl-CoA + 2 Fe(III)-[cytochrome b5] + 2 H2O; N-acyl-1-deoxysphinganine + 2 Fe(II)-[cytochrome b5] + O2 + 2 H(+) = N-acyl-1-deoxysphing-14Z-enine + 2 Fe(III)-[cytochrome b5] + 2 H2O; an N-acylsphinganine + 2 Fe(II)-[cytochrome b5] + O2 + 2 H(+) = an N-acylsphing-14Z-enine + 2 Fe(III)-[cytochrome b5] + 2 H2O
- Sphingosine-1-phosphate lyase 1 (EC 4.1.2.27), 4 proteins: sphinganine 1-phosphate = hexadecanal + phosphoethanolamine; sphing-4-enine 1-phosphate = (2E)-hexadecenal + phosphoethanolamine
- Very-long-chain enoyl-CoA reductase (EC 1.3.1.93), 4 proteins: a very-long-chain 2,3-saturated fatty acyl-CoA + NADP(+) = a very-long-chain (2E)-enoyl-CoA + NADPH + H(+); octadecanoyl-CoA + NADP(+) = (2E)-octadecenoyl-CoA + NADPH + H(+); (2E,7Z,10Z,13Z,16Z)-docosapentaenoyl-CoA + NADPH + H(+) = (7Z,10Z,13Z,16Z)-docosatetraenoyl-CoA + NADP(+); (2E,7Z,10Z,13Z,16Z,19Z)-docosahexaenoyl-CoA + NADPH + H(+) = (7Z,10Z,13Z,16Z,19Z)-docosapentaenoyl-CoA + NADP(+); (2E,8Z,11Z,14Z)-eicosatetraenoyl-CoA + NADPH + H(+) = (8Z,11Z,14Z)-eicosatrienoyl-CoA + NADP(+); (2E)-hexadecenoyl-CoA + NADPH + H(+) = hexadecanoyl-CoA + NADP(+)
- Sphingomyelin phosphodiesterase 2 (EC 3.1.4.12), 4 proteins: a sphingomyelin + H2O = phosphocholine + an N-acylsphing-4-enine + H(+); an N-acyl-15-methylhexadecasphing-4-enine-1-phosphocholine + H2O = an N-acyl-15-methylhexadecasphing-4-enine + phosphocholine + H(+)
- Alkaline ceramidase 1 (EC 3.5.1.-, 3.5.1.23), 3 proteins: an N-acylsphing-4-enine + H2O = sphing-4-enine + a fatty acid; N-tetracosanoyl-sphing-4-enine + H2O = tetracosanoate + sphing-4-enine; an N-acylsphinganine + H2O = sphinganine + a fatty acid; N-(9Z-octadecenoyl)-sphing-4-enine + H2O = sphing-4-enine + (9Z)-octadecenoate; N-(15Z-tetracosenoyl)-sphing-4-enine + H2O = (15Z)-tetracosenoate + sphing-4-enine
- Ceramide synthase 2 (EC 2.3.1.24, 2.3.1.297), 3 proteins: a very long-chain fatty acyl-CoA + a sphingoid base = an N-(very-long-chain fatty acyl)-sphingoid base + CoA + H(+); docosanoyl-CoA + sphinganine = N-docosanoylsphinganine + CoA + H(+); tetracosanoyl-CoA + sphinganine = N-tetracosanoylsphinganine + CoA + H(+); hexacosanoyl-CoA + sphinganine = N-hexacosanoylsphinganine + CoA + H(+); (15Z)-tetracosenoyl-CoA + sphinganine = N-(15Z-tetracosenoyl)-sphinganine + CoA + H(+); 2-hydroxytetracosanoyl-CoA + sphinganine = N-(2-hydroxytetracosanoyl)-sphinganine + CoA + H(+); 2-hydroxydocosanoyl-CoA + sphinganine = N-(2-hydroxydocosanoyl)-sphinganine + CoA + H(+); 2-hydroxytetracosenoyl-CoA + sphinganine = N-(2-hydroxytetracosenoyl)-sphinganine + CoA + H(+); tetracosenoyl-CoA + sphinganine = an N-tetracosenoylsphinganine + CoA + H(+); hexacosenoyl-CoA + sphinganine = N-hexacosenoylsphinganine + CoA + H(+); tetracosanoyl-CoA + sphing-4-enine = N-tetracosanoyl-sphing-4-enine + CoA + H(+); tetracosenoyl-CoA + sphing-4-enine = N-(tetracosenoyl)-sphing-4-enine + CoA + H(+); heptadecasphing-4-enine + tetracosanoyl-CoA = N-tetracosanoyl-heptadecasphing-4-enine + CoA + H(+); sphing-4-enine + a fatty acyl-CoA = an N-acylsphing-4-enine + CoA + H(+); sphing-4-enine + hexadecanoyl-CoA = N-hexadecanoylsphing-4-enine + CoA + H(+); sphing-4-enine + octadecanoyl-CoA = N-octadecanoylsphing-4-enine + CoA + H(+); eicosanoyl-CoA + sphing-4-enine = N-eicosanoyl-sphing-4-enine + CoA + H(+); sphinganine + hexadecanoyl-CoA = N-hexadecanoylsphinganine + CoA + H(+); sphinganine + octadecanoyl-CoA = N-(octadecanoyl)-sphinganine + CoA + H(+); sphinganine + (9Z)-octadecenoyl-CoA = N-(9Z-octadecenoyl)-sphinganine + CoA + H(+); eicosanoyl-CoA + sphinganine = N-eicosanoylsphinganine + CoA + H(+)
- Galactosylceramide sulfotransferase (EC 2.8.2.11), 3 proteins: a beta-D-galactosyl-(1<->1')-N-acylsphing-4-enine + 3'-phosphoadenylyl sulfate = an N-acyl-1-beta-D-(3-O-sulfo)-galactosyl-sphing-4-enine + adenosine 3',5'-bisphosphate + H(+); a 1-O-alkyl-2-acyl-3-O-(beta-D-galactosyl)-sn-glycerol + 3'-phosphoadenylyl sulfate = a 1-O-alkyl-2-acyl-3-(beta-D-3-sulfogalactosyl)-sn-glycerol + adenosine 3',5'-bisphosphate + H(+); a beta-D-Gal-(1<->1')-ceramide + 3'-phosphoadenylyl sulfate = 1-(3-O-sulfo-beta-D-galactosyl)-ceramide + adenosine 3',5'-bisphosphate + H(+); a 1,2-diacyl-3-O-(beta-D-galactosyl)-sn-glycerol + 3'-phosphoadenylyl sulfate = 1,2-diacyl-3-(3-O-sulfo-beta-D-galactosyl)-sn-glycerol + adenosine 3',5'-bisphosphate + H(+); a beta-D-Gal-(1->4)-beta-D-Glc-(1<->1)-Cer(d18:1(4E)) + 3'-phosphoadenylyl sulfate = beta-D-3-sulfogalactosyl-(1->4)-beta-D-glucosyl-(1<->1')-N-acylsphing-4-enine + adenosine 3',5'-bisphosphate + H(+)
- Non-lysosomal glucosylceramidase (EC 3.2.1.45, 2.4.1.-, 3.2.1.-, 3.2.1.46), 3 proteins: a beta-D-glucosyl-(1<->1')-N-acylsphing-4-enine + H2O = an N-acylsphing-4-enine + D-glucose; a beta-D-galactosyl-(1<->1')-N-acylsphing-4-enine + H2O = D-galactose + an N-acylsphing-4-enine; beta-D-glucosyl-(1->3)-O-lithocholate + H2O = lithocholate + D-glucose; beta-D-glucosyl-(1->3)-O-chenodeoxycholate + H2O = chenodeoxycholate + D-glucose; a di-trans,poly-cis-dolichyl beta-D-glucosyl phosphate + chenodeoxycholate = beta-D-glucosyl-(1->3)-O-chenodeoxycholate + a di-trans,poly-cis-dolichyl phosphate + H(+); octyl beta-D-glucose + chenodeoxycholate = beta-D-glucosyl-(1->3)-O-chenodeoxycholate + octan-1-ol; cholesteryl 3-beta-D-glucoside + H2O = cholesterol + D-glucose; a beta-D-glucosyl-(1<->1')-N-acylsphing-4-enine + cholesterol = cholesteryl 3-beta-D-glucoside + an N-acylsphing-4-enine; beta-D-glucosyl-N-(9Z-octadecenoyl)-sphing-4E-enine + cholesterol = N-(9Z-octadecenoyl)-sphing-4-enine + cholesteryl 3-beta-D-glucoside; a beta-D-galactosyl-(1<->1')-N-acylsphing-4-enine + cholesterol = cholesteryl 3-beta-D-galactoside + an N-acylsphing-4-enine; 1-(beta-D-galactosyl)-N-dodecanoylsphing-4-enine + cholesterol = cholesteryl 3-beta-D-galactoside + N-dodecanoylsphing-4-enine
- Sphingolipid delta(4)-desaturase (EC 1.14.19.17), 3 proteins: an N-acylsphinganine + 2 Fe(II)-[cytochrome b5] + O2 + 2 H(+) = an N-acylsphing-4-enine + 2 Fe(III)-[cytochrome b5] + 2 H2O
- Arachidonate 12-lipoxygenase, 12R-type (EC 1.13.11.-), 3 proteins: (5Z,8Z,11Z,14Z)-eicosatetraenoate + O2 = (12R)-hydroperoxy-(5Z,8Z,10E,14Z)-eicosatetraenoate; N-[omega-(9Z,12Z)-octadecadienoyloxy]acyl-beta-D-glucosyl-(1<->1)-octadecasphing-4E-enine + O2 = N-[omega-(9R)-hydroperoxy-(10E,12Z)-octadecadienoyloxy]acyl-beta-D-glucosyl-(1<->1)-octadecasphing-4E-enine; a N-[omega-(9Z,12Z)-octadecadienoyloxy]-acylsphin-4E-enine + O2 = a N-[omega-(9R)-hydroperoxy-(10E,12Z)-octadecadienoyloxy]-acylsphin-4E-enine; (6Z,9Z,12Z)-octadecatrienoate + O2 = 10-hydroperoxy-(6Z,8E,12Z)-octadecatrienoate; (4Z,7Z,10Z,13Z,16Z,19Z)-docosahexaenoate + O2 = 14-hydroperoxy-(4Z,7Z,10Z,12E,16Z,19Z)-docosahexaenoate; (8Z,11Z,14Z)-eicosatrienoate + O2 = (8Z,10E,14Z)-12-hydroperoxyeicosatrienoate; (5Z,8Z,11Z,14Z,17Z)-eicosapentaenoate + O2 = (5Z,7Z,8Z,10E,14Z,17Z)-12-hydroperoxyeicosapentaenoate; (6Z,9Z,12Z)-octadecatrienoate + O2 = 10R-hydroperoxy-(6Z,8E,12Z)-octadecatrienoate; 1-O-methyl-(5Z,8Z,11Z,14Z)-eicosatetraenoate + O2 = 1-O-methyl (5Z,8Z,10E,12R,14Z)-hydroperoxyiecosatetraenoate; 1-O-methyl-(5Z,8Z,11Z,14Z)-eicosatetraenoate + O2 = 1-O-methyl-8-hydroperoxy-(5Z,9E,11Z,14Z)-eicosatetraenoate; 1-O-methyl-(5Z,8Z,11Z,14Z)-eicosatetraenoate + O2 = 1-O-methyl-(8R)-hydroperoxy-(5Z,9E,11Z,14Z)-eicosatrienoate; 1-O-methyl-(9Z,12Z)-octadecadienoate + O2 = 1-O-methyl-(9R)-hydroperoxy-(10E,12Z)-octadecadienoate; 1-O-methyl-20-hydroxy-(5Z,8Z,11Z,14Z)-eicosatetraenoate + O2 = 1-O-methyl-8-hydroperoxy-20-hydroxy-(5Z,9E,11Z,14Z)-eicosatetraenoate; 1-O-methyl-20-hydroxy-(5Z,8Z,11Z,14Z)-eicosatetraenoate + O2 = 1-O-methyl-12-hydroperoxy-20-hydroxy-(5Z,8Z,10E,14Z)-eicosatetraenoate; 1-O-methyl-20-hydroxy-(5Z,8Z,11Z,14Z)-eicosatetraenoate + O2 = 1-O-methyl-9-hydroperoxy-20-hydroxy-(5Z,7E,11Z,14Z)-eicosatetraenoate; 1-O-methyl-(9Z,12Z)-octadecadienoate + O2 = 1-O-methyl-(13S)-hydroperoxy-(9Z,11E)-octadecadienoate
- Sphingomyelin phosphodiesterase 3 (EC 3.1.4.12), 3 proteins: a sphingomyelin + H2O = phosphocholine + an N-acylsphing-4-enine + H(+); N-(15Z-tetracosenoyl)sphing-4-enine-1-phosphocholine + H2O = N-(15Z-tetracosenoyl)-sphing-4-enine + phosphocholine + H(+); N-(tetracosanoyl)-sphing-4-enine-1-phosphocholine + H2O = N-tetracosanoyl-sphing-4-enine + phosphocholine + H(+); an N-(acyl)-sphingosylphosphocholine + H2O = an N-acyl-sphingoid base + phosphocholine + H(+); 1-hexadecanoyl-sn-glycero-3-phosphocholine + H2O = 1-hexadecanoyl-sn-glycerol + phosphocholine + H(+); 1-O-octadecyl-sn-glycero-3-phosphocholine + H2O = 1-O-octadecyl-sn-glycerol + phosphocholine + H(+); a sphingosylphosphocholine + H2O = a sphingoid base + phosphocholine + H(+); N-(hexadecanoyl)-sphing-4-enine-1-phosphocholine + H2O = N-hexadecanoylsphing-4-enine + phosphocholine + H(+)
- Serine palmitoyltransferase 3 (EC 2.3.1.50), 3 proteins: L-serine + hexadecanoyl-CoA + H(+) = 3-oxosphinganine + CO2 + CoA; dodecanoyl-CoA + L-serine + H(+) = 3-oxotetradecasphinganine + CO2 + CoA; tetradecanoyl-CoA + L-serine + H(+) = 3-oxohexadecasphinganine + CO2 + CoA; octadecanoyl-CoA + L-serine + H(+) = 3-oxoeicosasphinganine + CO2 + CoA
- Ceramide synthase 4 (EC 2.3.1.-, 2.3.1.24), 3 proteins: sphinganine + octadecanoyl-CoA = N-(octadecanoyl)-sphinganine + CoA + H(+); eicosanoyl-CoA + sphinganine = N-eicosanoylsphinganine + CoA + H(+); docosanoyl-CoA + sphinganine = N-docosanoylsphinganine + CoA + H(+); tetracosanoyl-CoA + sphinganine = N-tetracosanoylsphinganine + CoA + H(+); hexacosanoyl-CoA + sphinganine = N-hexacosanoylsphinganine + CoA + H(+); sphing-4-enine + a fatty acyl-CoA = an N-acylsphing-4-enine + CoA + H(+); sphing-4-enine + octadecanoyl-CoA = N-octadecanoylsphing-4-enine + CoA + H(+); hexadecasphinganine + octadecanoyl-CoA = N-octadecanoylhexadecasphinganine + CoA + H(+); sphinganine + a fatty acyl-CoA = an N-acylsphinganine + CoA + H(+)
- Hydroperoxide isomerase ALOXE3 (EC 4.2.1.152, 5.4.4.7), 3 proteins: a hydroperoxyeicosatetraenoate = a hydroxy-epoxy-eicosatetraenoate; (12R)-hydroperoxy-(5Z,8Z,10E,14Z)-eicosatetraenoate = (8R)-hydroxy-(11R,12R)-epoxy-(5Z,9E,14Z)-eicosatrienoate; (12S)-hydroperoxy-(5Z,8Z,10E,14Z)-eicosatetraenoate = (8R)-hydroxy-(11S,12S)-epoxy-(5Z,9E,14Z)-eicosatrienoate; (12S)-hydroperoxy-(5Z,8Z,10E,14Z)-eicosatetraenoate = (10R)-hydroxy-(11S,12S)-epoxy-(5Z,8Z,14Z)-eicosatrienoate; (15S)-hydroperoxy-(5Z,8Z,11Z,13E)-eicosatetraenoate = (13R)-hydroxy-(14S,15S)-epoxy-(5Z,8Z,11Z)-eicosatrienoate; (5S)-hydroperoxy-(6E,8Z,11Z,14Z)-eicosatetraenoate = 7R-hydroxy-5S,6S-epoxy-(8Z,11Z,14Z)-eicosatrienoate; (13S)-hydroperoxy-(9Z,11E)-octadecadienoate = 11-hydroxy-(12S,13S)-epoxy-(9Z)-octadecenoate; N-[omega-(9R)-hydroperoxy-(10E,12Z)-octadecadienoyloxy]acyl-beta-D-glucosyl-(1<->1)-octadecasphing-4E-enine = a N-[omega-(9R,10R)-epoxy-(13R)-hydroxy-(11E)-octadecenoyloxy]acyl-beta-D-glucosyl-(1<->1)-sphing-4E-enine; a N-[omega-(9R)-hydroperoxy-(10E,12Z)-octadecadienoyloxy]-acylsphin-4E-enine = a N-[omega-(9R,10R)-epoxy-(13R)-hydroxy-(11E)-octadecenoyloxy]-acylsphing-4E-enine; a hydroperoxyeicosatetraenoate = an oxoeicosatetraenoate + H2O; (12R)-hydroperoxy-(5Z,8Z,10E,14Z)-eicosatetraenoate = 12-oxo-(5Z,8Z,10E,14Z)-eicosatetraenoate + H2O; (12S)-hydroperoxy-(5Z,8Z,10E,14Z)-eicosatetraenoate = 12-oxo-(5Z,8Z,10E,14Z)-eicosatetraenoate + H2O; (15S)-hydroperoxy-(5Z,8Z,11Z,13E)-eicosatetraenoate = 15-oxo-(5Z,8Z,11Z,13E)-eicosatetraenoate + H2O; (13S)-hydroperoxy-(9Z,11E)-octadecadienoate = 13-oxo-(9Z,11E)-octadecadienoate + H2O; (8S)-hydroperoxy-(5Z,9E,11Z,14Z)-eicosatetraenoate = (10R)-hydroxy-(8S,9S)-epoxy-(5Z,11Z,14Z)-eicosatrienoate; (8R)-hydroperoxy-(5Z,9E,11Z,14Z)-eicosatetraenoate = 8-oxo-(5Z,9E,11Z,14Z)-eicosatetraenoate + H2O; (8S)-hydroperoxy-(5Z,9E,11Z,14Z)-eicosatetraenoate = 8-oxo-(5Z,9E,11Z,14Z)-eicosatetraenoate + H2O
- Neutral ceramidase (EC 3.5.1.-, 3.5.1.23), 3 proteins: an N-acylsphing-4-enine + H2O = sphing-4-enine + a fatty acid; N-dodecanoylsphing-4-enine + H2O = dodecanoate + sphing-4-enine; N-hexadecanoylsphing-4-enine + H2O = sphing-4-enine + hexadecanoate; N-octanoylsphing-4-enine + H2O = octanoate + sphing-4-enine; N-(hexanoyl)sphing-4-enine + H2O = hexanoate + sphing-4-enine; N-octadecanoylsphing-4-enine + H2O = sphing-4-enine + octadecanoate; N-tetradecanoylsphing-4-enine + H2O = sphing-4-enine + tetradecanoate; N-(9Z-octadecenoyl)-sphing-4-enine + H2O = sphing-4-enine + (9Z)-octadecenoate; N-(15Z-tetracosenoyl)-sphing-4-enine + H2O = (15Z)-tetracosenoate + sphing-4-enine; sphinganine + hexadecanoate = N-hexadecanoylsphinganine + H2O; N-(octadecanoyl)-sphinganine + H2O = sphinganine + octadecanoate
- Sphingomyelin phosphodiesterase 5 (EC 3.1.4.12), 2 proteins: a sphingomyelin + H2O = phosphocholine + an N-acylsphing-4-enine + H(+); N-(hexadecanoyl)-sphing-4-enine-1-phosphocholine + H2O = N-hexadecanoylsphing-4-enine + phosphocholine + H(+)
- Alkaline ceramidase 3 (EC 3.5.1.-, 3.5.1.23), 2 proteins: an N-acyl-(4R)-4-hydroxysphinganine + H2O = (4R)-hydroxysphinganine + a fatty acid; N-(5Z,8Z,11Z,14Z-eicosatetraenoyl)-sphing-4-enine + H2O = sphing-4-enine + (5Z,8Z,11Z,14Z)-eicosatetraenoate; N-(5Z,8Z,11Z,14Z-eicosatetraenoyl)-sphinganine + H2O = sphinganine + (5Z,8Z,11Z,14Z)-eicosatetraenoate; N-(5Z,8Z,11Z,14Z-eicosatetraenoyl)-(4R)-hydroxysphinganine + H2O = (4R)-hydroxysphinganine + (5Z,8Z,11Z,14Z)-eicosatetraenoate; N-(11Z-eicosenoyl)-sphing-4-enine + H2O = (11Z)-eicosenoate + sphing-4-enine; N-(11Z-eicosenoyl)-sphinganine + H2O = (11Z)-eicosenoate + sphinganine; N-(11Z-eicosenoyl)-(4R)-hydroxysphinganine + H2O = (11Z)-eicosenoate + (4R)-hydroxysphinganine; N-(9Z-octadecenoyl)-sphing-4-enine + H2O = sphing-4-enine + (9Z)-octadecenoate; N-(9Z-octadecenoyl)-sphinganine + H2O = sphinganine + (9Z)-octadecenoate; N-(9Z-octadecenoyl)-(4R)-hydroxysphinganine + H2O = (4R)-hydroxysphinganine + (9Z)-octadecenoate; an N-acylsphing-4-enine + H2O = sphing-4-enine + a fatty acid; an N-acylsphinganine + H2O = sphinganine + a fatty acid
- Ceramide synthase 1 (EC 2.3.1.299, 2.3.1.24), 2 proteins: a sphingoid base + octadecanoyl-CoA = an N-octadecanoyl-sphingoid base + CoA + H(+); sphinganine + a fatty acyl-CoA = an N-acylsphinganine + CoA + H(+); sphinganine + octadecanoyl-CoA = N-(octadecanoyl)-sphinganine + CoA + H(+); hexadecasphinganine + octadecanoyl-CoA = N-octadecanoylhexadecasphinganine + CoA + H(+); sphing-4-enine + a fatty acyl-CoA = an N-acylsphing-4-enine + CoA + H(+); sphing-4-enine + octadecanoyl-CoA = N-octadecanoylsphing-4-enine + CoA + H(+); heptadecasphing-4-enine + octadecanoyl-CoA = N-octadecanoyl-heptadecasphing-4-enine + CoA + H(+); 2-hydroxyoctadecanoyl-CoA + sphinganine = N-(2-hydroxyoctadecanoyl)-sphinganine + CoA + H(+); eicosanoyl-CoA + sphinganine = N-eicosanoylsphinganine + CoA + H(+)
- Ceramide synthase 3 (EC 2.3.1.24, 2.3.1.298, 2.3.1.297), 2 proteins: a very long-chain fatty acyl-CoA + a sphingoid base = an N-(very-long-chain fatty acyl)-sphingoid base + CoA + H(+); docosanoyl-CoA + sphinganine = N-docosanoylsphinganine + CoA + H(+); tetracosanoyl-CoA + sphinganine = N-tetracosanoylsphinganine + CoA + H(+); hexacosanoyl-CoA + sphinganine = N-hexacosanoylsphinganine + CoA + H(+); 2-hydroxydocosanoyl-CoA + sphinganine = N-(2-hydroxydocosanoyl)-sphinganine + CoA + H(+); 2-hydroxytetracosanoyl-CoA + sphinganine = N-(2-hydroxytetracosanoyl)-sphinganine + CoA + H(+); an ultra-long-chain fatty acyl-CoA + a sphingoid base = an N-(ultra-long-chain-acyl)-sphingoid base + CoA + H(+); octacosanoyl-CoA + sphinganine = N-(octacosanoyl)-sphinganine + CoA + H(+); sphing-4-enine + a fatty acyl-CoA = an N-acylsphing-4-enine + CoA + H(+); sphinganine + octadecanoyl-CoA = N-(octadecanoyl)-sphinganine + CoA + H(+); 2-hydroxyoctadecanoyl-CoA + sphinganine = N-(2-hydroxyoctadecanoyl)-sphinganine + CoA + H(+)
